MNXR165688: RNA uridylyltransferase

Reaction: RNA(n) + UTP = diphosphate + RNA(n)-3'-uridine ribonucleotide
Not balanced or not checked.
EC numbers: 2.7.7.52 (RNA uridylyltransferase)

The same reaction in each source database:
- Rhea 14785: RNA(n) + UTP = RNA(n)-3'-uridine ribonucleotide + diphosphate
